Organism: Ralstonia
Source: RegPrecise 3
Regulator type: Transcription factor
Regulation mode: repressor (activator)
Genomes: Cupriavidus taiwanensis (6 genes); Ralstonia eutropha JMP134 (6 genes); Ralstonia metallidurans CH34 (6 genes); Ralstonia eutropha H16 (6 genes)
Most common sites: ATATGCTATTTTTTTCCTAT, ATAGGAAAAAAATAGCATAT, ATAAGCTATTTTCTACATAT, ATATGTAGAAAATAGCTTAT, ATATGAACAAAATAGCTTAT, ATAAGCTATTTTGTTCATAT

Regulated gene orthologs, most conserved first:
- fdsR (Formate dehydrogenase transcriptional regulator FdsR, ModE family): 4 of 4 genomes (RALTA_A0596, Reut_A0616, Rmet_0552, H16_A0639)
- fdsG (NAD-dependent formate dehydrogenase (EC 1.2.1.2), gamma subunit): 4 of 4 genomes (RALTA_A0597, Reut_A0617, Rmet_0553, H16_A0640)
- fdsB (NAD-dependent formate dehydrogenase (EC 1.2.1.2), beta subunit): 4 of 4 genomes (RALTA_A0598, Reut_A0618, Rmet_0554, H16_A0641)
- fdsA (NAD-dependent formate dehydrogenase (EC 1.2.1.2), alpha subunit): 4 of 4 genomes (RALTA_A0599, Reut_A0619, Rmet_0555, H16_A0642)
- fdsC (NAD-dependent formate dehydrogenase (EC 1.2.1.2), accessory protein): 4 of 4 genomes (RALTA_A0600, Reut_A0620, Rmet_0556, H16_A0643)
- fdsD (NAD-dependent formate dehydrogenase (EC 1.2.1.2), delta subunit): 4 of 4 genomes (RALTA_A0601, Reut_A0621, Rmet_0557, H16_A0644)

Regulog: FdsR - Ralstonia
Biological process: Formate oxydation
Effector: Formate
Regulator family: ModE
